Identification and Characterization of Key Differentially Expressed Genes Associated With Metronomic Dosing of Topotecan in Human Prostate Cancer
Identification and Characterization of Key Differentially Expressed Genes Associated With Metronomic Dosing of Topotecan in Human Prostate Cancer. Taraswi Mitra Ghosh, et al. Front Pharmacol. 2021;12:736951. PMC8685420, F8

Proposed mechanisms underlying increased potency of METRO-TOPO dosing. METRO-TOPO treatment downregulates the key cancer pathway genes, which are responsible for cell proliferation, migration, invasion, differentiation, transformation, metastasis, and anti-angiogenesis.

Automatic matches of the figure's words to Homo sapiens gene names (unchecked): SERPINB5, RHOA, RHO, SERPINE1, LRP1, PLG
